Class: protein

Ligands:
1. lacutamab (antibody, binding, selective; pKd 9.0; human)

Target: KIR3DL2 (CD158K)
Family: CD molecules
Genes: human KIR3DL2; mouse Kir3dl1